Pathway figure: Metabolic pathways involved in pyrimidine metabolism
Paper: Pyrimidine Nucleoside Depletion Sensitizes to the Mitochondrial Hepatotoxicity of the Reverse Transcriptase Inhibitor Stavudine. Bernhard Setzer, et al. Am J Pathol. 2008 Mar;172(3):681-690. PMC2258259, F1
Candidate Homo sapiens genes, from OCR of the figure and alias matching: DHODH, UMPS, DHFR, UCK2

Caption: Metabolic pathways involved in pyrimidine metabolism. Uridine replenishes all pyrimidines distal from DHODH. Gray boxes indicate RNA and DNA building blocks. Based on the Kyoto Encyclopedia of Genes and Genomes reference pathway for pyrimidine metabolism (Accessed February 2007, http://www.genome.jp/kegg/pathway/map/map00240.html).
